SynGO synapse annotation of Oprm1
Organism: Mus musculus
Type: Gene Ontology causal activity model
Rationale: It is known that activation of opioid receptors leads to the activation of inwardly rectifying potassium channels and inhibition of voltage-gated calcium channels, leading to a decrease in neurotransmitter release (reviewed in PMID: 30301203). Figure 1. In this work the authors show that Parvalbumin expressing (PV) neurons release GABA onto pyramidal cells, and this process is modulated by presynaptic μ opioid receptors (MORs). Activating PV cells using optogenetics, the authors identify GABAergic postsynaptic currents (dissected using pharmacology) and show that pharmacological activation of MORs (using DAMGO) leads to a decrease in GABA release into pyramidal cells (Figure 1B). This activation can be blocked by naloxone pretreatment (an MOR antagonist) to show the specificity of MOR activation (Figure 1C). As it is known that MORs depress presynaptic release by modulating voltage-gated calcium channels, MOR is annotated for "presynaptic modulation of chemical synaptic transmission".. Experimental description: "For electrophysiology, mice were used 3-6 weeks (ChR2) or 2-3 weeks (NpHR) after virus injection", "PV-cre mice were obtained from JAX"

Annotated activities:
1. activity of Oprm1 [genetically encoded fluorescent electrophysiology assay, knockout, patch-clamp recording, pharmacological assay: PMID 31818459]
   part of: presynaptic modulation of chemical synaptic transmission (occurs in GABA-ergic synapse (part of hippocampal formation)) [PMID 31818459]

Gene products: Oprm1